Pathway: enterobactin biosynthesis
Organism: Salmonella typhimurium (strain LT2 / SGSC1412 / ATCC 700720)

Class: Siderophore biosynthesis

Member: Enterobactin synthase component D, gene entD (STM0584), UniProt Q56064, EC 2.7.8.-
  apo-[aryl-carrier protein] + CoA = holo-[aryl-carrier protein] + adenosine 3',5'-bisphosphate + H(+) [RHEA:48404]
  apo-[peptidyl-carrier protein] + CoA = holo-[peptidyl-carrier protein] + adenosine 3',5'-bisphosphate + H(+) [RHEA:46228]
  Cofactors: Mg(2+)
  Location: Membrane
  Evidence for the pathway: by similarity
Member: Proofreading thioesterase EntH, gene entH (STM0599), UniProt Q8ZR29, EC 3.1.2.-
  Location: Cytoplasm
  Function: Required for optimal enterobactin synthesis. Acts as a proofreading enzyme that prevents EntB misacylation by hydrolyzing the thioester bound existing between EntB and wrongly charged molecules.
  Evidence for the pathway: by sequence model
